Organism: Plasmodium falciparum (isolate NF54)

Sub-pathway: pyruvate from D-glyceraldehyde 3-phosphate
Step 4 of 5: Enolase, gene ENO, UniProt W7JLR6, EC 4.2.1.11
  (2R)-2-phosphoglycerate <=> phosphoenolpyruvate + H2O [RHEA:10164] PMID:15606772
  Cofactors: Mg(2+)
  Regulation: Inhibited by Na(+).
  Location: Cytoplasm. Nucleus. Cytoplasm, cytoskeleton. Cell surface. Cell membrane; Peripheral membrane protein; Cytoplasmic side. Vacuole
  Evidence for the pathway: curator inference (PMID:15606772)

Pathway: glycolysis (carbohydrate degradation) in Plasmodium falciparum (isolate NF54).
